SPACA6 (Homo sapiens): relations recorded in Comparative Toxicogenomics Database

SPACA6 is affected by 17beta-estradiol [PMID 31614463, 32622090]; 2,2',5,5'-tetrachlorobiphenyl [PMID 36804509]; Arsenic Trioxide [PMID 26705709]; Lactic Acid [PMID 30851411]; acrylamide [PMID 28959563, 32763439]; aflatoxin B1 [PMID 27153756]; aldehyde [PMID 25014914]; butanal [PMID 26079696]; cisplatin [PMID 27392435]; copper(II) sulfate [PMID 19549813]; methylmercury chloride [PMID 28001369]; pentanal [PMID 26079696]; polychlorobiphenyl [PMID 21334430]; propanal [PMID 26079696]; silicon dioxide [PMID 25895662]; sulforaphane [PMID 31838189]; temozolomide [PMID 31758290]; tris(2-butoxyethyl) phosphate [PMID 29024780]; valproic acid [PMID 29154799].